APPL1: innate immunity interactions
Curated in InnateDB. Organism: Homo sapiens.

- APPL1 interacts with AKT1 (physical association). coimmunoprecipitation, epithelial cell, ovary cancer cell, PMID 10490823; affinity chromatography technology, PMID 12621049; proximity ligation assay, PMID 25241761
- APPL1 interacts with AKT2 (physical association). two hybrid, PMID 10490823; coimmunoprecipitation, epithelial cell, ovary cancer cell, PMID 10490823; affinity chromatography technology, PMID 10490823; affinity chromatography technology, PMID 17030088
- APPL1 interacts with AKT3 (physical association). coimmunoprecipitation, epithelial cell, ovary cancer cell, PMID 10490823
- APPL1 interacts with ELAVL1 (physical association; APPL1 rna). anti bait coimmunoprecipitation, epithelial cell, cervical cancer cell line, PMID 19322201
- APPL1 interacts with PIK3CA (physical association). coimmunoprecipitation, epithelial cell, ovary cancer cell, PMID 10490823; proximity ligation assay, PMID 25241761
- APPL1 physically interacts with AKT2 (physical interaction). anti tag coimmunoprecipitation, kidney cell line, PMID 15070827; anti tag coimmunoprecipitation, kidney cell line, PMID 17030088; pull down, PMID 10490823; two hybrid, PMID 10490823
- APPL1 physically interacts with FSHR (physical interaction). anti bait coimmunoprecipitation, kidney cell line, PMID 15070827; two hybrid, PMID 15070827; two hybrid, PMID 15196694
- APPL2 physically interacts with APPL1 (physical interaction). anti tag coimmunoprecipitation, kidney cell line, PMID 17030088; two hybrid, PMID 16189514